Age-Dependent Decrease and Alternative Splicing of Methionine Synthase mRNA in Human Cerebral Cortex and an Accelerated Decrease in Autism
Age-Dependent Decrease and Alternative Splicing of Methionine Synthase mRNA in Human Cerebral Cortex and an Accelerated Decrease in Autism. Christina R. Muratore, et al. PLoS One. 2013;8(2):e56927. PMC3577685, F1

Neurons can utilize either astrocyte-derived or transsulfuration-derived cysteine for GSH synthesis; however, higher levels of cystathionine in human brain indicate impaired transsulfuration, increasing the importance of the former cellular uptake pathway. GSH levels are a primary determinant of cellular redox status, and oxidative stress can inhibit MS activity by multiple mechanisms, as described herein, including oxidation of Cbl(I), down-regulation of transcription, or alternative mRNA splicing with deletion of the cap domain. Oxidative stress restricts dopamine-stimulated phospholipid methylation, since it is dependent upon MS activity.
